Pathway figure: Bach1 overexpression in Down syndrome correlates with the alteration of the HO-1/BVR-A system: insights for transition to Alzheimer Disease
Paper: Bach1 overexpression in Down syndrome correlates with the alteration of the HO-1/BVR-A system: insights for transition to Alzheimer Disease. Fabio Di Domenico, et al. J Alzheimers Dis. ;44(4):1107-1120. PMC4677575, F6
Candidate Homo sapiens genes, from OCR of the figure and alias matching: HMOX1, ACOT7, BACH1, NQO1

Caption: HSA21 trisomy leads to Bach1 repressor of transcription overexpression, which, in the nucleus, forms heterodimers with small Maf proteins and bind to antioxidant response elements (AREs), repressing transcription of HO-1 and NQO1 genes. DS individuals are characterized by early increase of oxidative/nitrosative stress (OS/NS), and the inhibition of HO-1 induction both contributes to BVR-A activity by increasing protein nitration. The HO-1/BVR-A pathway, when impaired, is not able to exert its neuroprotective function thus favoring the progression of AD pathology in DS individuals. Finally, the development of AD pathology in DS individuals leads the ubiquitination of Bach1 partially recovering HO-1 induction but not the system functionality.
